Sgms2 (MGI:MGI:1921692)
GO-CAM causal activity model. Organism: Mus musculus.

Annotated activities:
- Sgms2 has ceramide phosphoethanolamine synthase activity [PMID 25605874]
- Sgms2 acts causally upstream of or within sphingomyelin biosynthetic process [PMID 25667419]
- Sgms2 acts causally upstream of or within ceramide biosynthetic process [PMID 25605874]
- Sgms2 acts causally upstream of or within ceramide phosphoethanolamine biosynthetic process [PMID 25667419]
- Sgms2 has sphingomyelin synthase activity [PMID 25667419]
Other statements:
- Sgms2 (located in Golgi apparatus) [PMID 14685263]